Source: MetaCyc pathway diagram

Processes:
1. coenzyme M + a [methyl-(Co(III) tetramethylammonium-specific corrinoid protein] => methyl-CoM + a [Co(I) tetramethylammonium-specific corrinoid protein] + H+
   catalysed by: MtqA
2. tetramethylammonium + H+ + a [Co(I) tetramethylammonium-specific corrinoid protein] => a [methyl-(Co(III) tetramethylammonium-specific corrinoid protein] + trimethylamine
   catalysed by: MtqB

The pathway described above is: methanogenesis from tetramethylammonium

Identifier: PWY-5261
